SynGO synapse annotation of Lamp1
GO-CAM causal activity model. Organism: Rattus norvegicus.
Rationale: Figure 1a-b: authors developed an assay to image the surface expressed pool of mGluR5 (GRM5) in live cells and observe agonist-induced mGluR5 internalization in dendritic spines of hippocampal neurons. Figure 1c-d: internalized mGluR5 puncta overlapped with the lysosomal marker GFP-LAMP1 (LAMP1: 31% ± 5%). Experimental description: M&M: "Hippocampal cultures were prepared from embryonic day 18 (E18) Janvier Wistar rat brains (both genders) as described in Cunha-Ferreira et al. (2018)."
Gene products: Lamp1

Annotated activities:
1. activity of Lamp1 [PMID 31597090]
   occurs in: postsynapse (part of glutamatergic synapse (part of hippocampal formation)) [PMID 31597090]